Usp14 (MGI:MGI:1928898)
GO-CAM causal activity model. Organism: Mus musculus.

Annotated activities:
- Usp14 acts causally upstream of or within chemical synaptic transmission [mutant phenotype: PMID 12368914]
Other statements:
- Usp14 (located in synapse) [direct assay: PMID 12368914]